A compound

## Properties
* Formula: C15H16O
* Exact mass: 212.1201
* Mol weight: 212.2869

This compound is 4-Cumylphenol.
KEGG compound C14258
Also called: p-Cumylphenol; 2-Phenyl-2-(4-hydroxyphenyl)propane

## Cross-references
* CAS: 599-64-4
* PubChem: 7847068
* ChEBI: 35092
* PDB-CCD: 1OH[PDBj]
* NIKKAJI: J6.797K
